Reaction: 7 diphosphate + tri-trans,hepta-cis-undecaprenyl diphosphate = (2E,6E,10E)-geranylgeranyl diphosphate + 7 isopentenyl diphosphate
Mass and charge balanced.
Compounds:
- diphosphate (MNXM11; chebi:33019), HO7P2, charge -3, SMILES [H]OP(=O)([O-])OP(=O)([O-])[O-]
- tri-trans,hepta-cis-undecaprenyl diphosphate (MNXM1364355; chebi:60388), C55H89O7P2, charge -3, SMILES CC(C)=CCC/C(C)=C/CC/C(C)=C/CC/C(C)=C/CC/C(C)=C\CC/C(C)=C\CC/C(C)=C\CC/C(C)=C\CC/C(C)=C\CC/C(C)=C\CC/C(C)=C\COP(=O)([O-])OP(=O)([O-])[O-]
- (2E,6E,10E)-geranylgeranyl diphosphate (MNXM728266; chebi:58756), C20H33O7P2, charge -3, SMILES CC(C)=CCC/C(C)=C/CC/C(C)=C/CC/C(C)=C/COP(=O)([O-])OP(=O)([O-])[O-]
- isopentenyl diphosphate (MNXM83; chebi:128769), C5H9O7P2, charge -3, SMILES C=C(C)CCOP(=O)([O-])OP(=O)([O-])[O-]

The same reaction in each source database:
- ModelSEED: 7 Isopentenyldiphosphate + Geranylgeranyl diphosphate = 7 PPi + 7 H+ + tritrans,heptacis-Undecaprenyl diphosphate

Names: geranylgeranyl-diphosphate:isopentenyl-diphosphate cistransferase (adding 7 isopentenyl units); R09730; tritrans,polycis-undecaprenyl-diphosphate synthase [geranylgeranyl-diphosphate specific]
EC numbers: 2.5.1.89 (tritrans,polycis-undecaprenyl-diphosphate synthase [geranylgeranyl-diphosphate specific])
Source identifiers: ModelSEED rxn16578
MetaNetX MNXR198651
